probable TonB-dependent receptor (PA0192)

Organism: Pseudomonas aeruginosa PAO1
Location: Outer Membrane
General function: transport
Specific function: receptor activity, transporter activity

Gene Ontology
Component: membrane
Function: receptor activity; transporter activity
Process: transport